Kinase targets and inhibitors
Combined treatment with EGFR inhibitors and arsenite upregulated apoptosis in human EGFR-positive melanomas: a role of suppression of the PI3K-AKT pathway. Vladimir N Ivanov, et al. Oncogene. ;24(4):616-626. PMC4394621, F7

Kinase targets and inhibitors. A schematic illustration of the principal signaling pathways that are affected by the inhibitors, which are described in this paper. Protein tyrosine kinase activity of EGFR is inhibited with AG1478 or PD153035. Downstream events of EGFR-mediated signaling include a formation of multisubunit scaffold complex with the activation of the Ras-Raf-MEK-ERK pathway. PD98059 and U0126 are specific inhibitors of MEK1/2. The PI3K-AKT pathway that is initiated at the active EGFR can be suppressed with pharmacological inhibitor LY294002 or with the endogenous inhibitor PTEN. The MEK-ERK and PI3K-AKT pathways activate the specific sets of transcription factors, which are involved in the antiapoptotic and cell-cycle gene expression. AKT also regulates general protein translation via mTOR kinase, which is sensitive to rapamycin. The TNFR-mediated signaling induces via adaptor proteins IKK activity followed by phosphorylation and proteasome-dependent degradation of IκB, and release and nuclear translocation of NF-κB, which regulates the expression of many different genes, including antiapoptotic genes. Simultaneously, the TNFR-mediated signaling may activate caspase-8/caspase-3 proapoptotic pathway; at normal conditions, however, this pathway is suppressed by the NF-κB-dependent antiapoptotic proteins. Arsenite upregulates the MAPK pathways, but eventually suppresses IKK-NF-κB activation affecting a balance between cell survival and apoptosis

Text mining of the figure suggests these Homo sapiens genes: EGFR, PTEN, GRB2, MTOR, TRADD, TRAF2, ELK1
